Fpr-rs6 (MGI:MGI:2448176)
GO-CAM causal activity model. Organism: Mus musculus.

Annotated activities:
- Fpr-rs6 has N-formyl peptide receptor activity [direct assay: PMID 22859307]